OptFlux repository model iCce806: Purine and Pyrimidine Metabolism
Organism: an organism that the file does not name
80 reactions and 53 genes.

- AMP + ATP ⇌ 2 ADP in the cytosol. adenylate_kinase (EC 2.7.4.3), encoded by cce_4034.
- ADPribose + H2O → AMP + 2 H+ + alpha D Ribose 5 phosphate in the cytosol. ADPribose_diphosphatase (EC 3.6.1.13), encoded by (cce_2592) or (cce_2066).
- alpha D Ribose 5 phosphate + Uracil → H2O + Pseudouridine 5 phosphate in the cytosol. pseudouridylate_synthase (EC 4.2.1.70), encoded by (cce_1905) or (cce_3324).
- L Aspartate + GTP + IMP → N6 1 2 Dicarboxyethyl AMP + GDP + 2 H+ + Phosphate in the cytosol. adenylosuccinate_synthetase (EC 6.3.4.4), encoded by cce_4221.
- N6 1 2 Dicarboxyethyl AMP ⇌ AMP + Fumarate in the cytosol. adenylsuccinate_lyase (EC 4.3.2.2), encoded by cce_3816.
- S 2 5 Amino 1 5 phospho D ribosylimidazole 4 carboxamidosuccinate ⇌ 5 Amino 1 5 Phospho D ribosylimidazole 4 carboxamide + Fumarate in the cytosol. adenylosuccinate_lyase (EC 4.3.2.2), encoded by cce_3816.
- 10 Formyltetrahydrofolate + 5 Amino 1 5 Phospho D ribosylimidazole 4 carboxamide ⇌ 5 Formamido 1 5 phospho D ribosylimidazole 4 carboxamide + 5 6 7 8 Tetrahydrofolate in the cytosol. phosphoribosylaminoimidazolecarboxamide_formyltransferase (EC 2.1.2.3), encoded by cce_4354.
- H2O + IMP ⇌ 5 Formamido 1 5 phospho D ribosylimidazole 4 carboxamide in the cytosol. IMP_cyclohydrolase (EC 3.5.4.10), encoded by cce_4354.
- 10 Formyltetrahydrofolate + N1 5 Phospho D ribosylglycinamide ⇌ N2 Formyl N1 5 phospho D ribosylglycinamide + H+ + 5 6 7 8 Tetrahydrofolate in the cytosol. phosphoribosylglycinamide_formyltransferase (EC 2.1.2.2), encoded by cce_0426.
- ATP + N2 Formyl N1 5 phospho D ribosylglycinamide + L Glutamine + H2O → ADP + 2 Formamido N1 5 phospho D ribosylacetamidine + L Glutamate + 2 H+ + Phosphate in the cytosol. phosphoribosylformylglycinamidine_synthase (EC 6.3.5.3), encoded by cce_1210 and cce_2883 and cce_2882.
- ATP + 2 Formamido N1 5 phospho D ribosylacetamidine → ADP + 5 amino 1 5 phospho D ribosylimidazole + H+ + Phosphate in the cytosol. phosphoribosylaminoimidazole_synthetase (EC 6.3.3.1), encoded by cce_3957.
- 5 amino 1 5 phospho D ribosylimidazole + ATP + CO2 + H2O → 5 amino 1 5 phospho D ribosylimidazole 4 carboxylate + ADP + 2 H+ + Phosphate in the cytosol. phosphoribosylaminoimidazole carboxylase ATP dependent, encoded by cce_4638 and cce_1273.
- 5 amino 1 5 phospho D ribosylimidazole 4 carboxylate + L Aspartate + ATP ⇌ S 2 5 Amino 1 5 phospho D ribosylimidazole 4 carboxamidosuccinate + ADP + H+ + Phosphate in the cytosol. phosphoribosylaminoimidazolesuccinocarboxamide_synthase (EC 6.3.2.6), encoded by cce_2380.
- 2 ATP + L Glutamine + H2O + Bicarbonate → 2 ADP + Carbamoyl phosphate + L Glutamate + 2 H+ + Phosphate in the cytosol. carbamoyl phosphate synthase glutamine hydrolysing (EC 6.3.5.5), encoded by cce_0902 and cce_2038.
- L Aspartate + Carbamoyl phosphate → N Carbamoyl L aspartate + H+ + Phosphate in the cytosol. aspartate_carbamoyltransferase (EC 2.1.3.2), encoded by cce_4693.
- S Dihydroorotate + H2O ⇌ N Carbamoyl L aspartate + H+ in the cytosol. dihydroorotase (EC 3.5.2.3), encoded by (cce_2627) or (cce_3620).
- Cytosine + H2O + H+ → Ammonium + Uracil in the cytosol. Cytosine_deaminase (EC 3.5.4.1), encoded by (cce_3593) or (cce_3952).
- 5 Phospho alpha D ribose 1 diphosphate + Uracil → Diphosphate + UMP in the cytosol. uracil_phosphoribosyltransferase (EC 2.4.2.9), encoded by (cce_2630) or (cce_4253).
- H2O + UMP → Phosphate + Uridine in the cytosol. 5 nucleotidase UMP (EC 3.1.3.5), encoded by cce_4621.
- ATP + GTP → AMP + Guanosine 3 diphosphate 5 triphosphate + H+ in the cytosol. GTP_diphosphokinase (EC 2.7.6.5), encoded by cce_4391.
- Guanosine 3 diphosphate 5 triphosphate + H2O ⇌ Guanosine 3 5 bisdiphosphate + H+ + Phosphate in the cytosol. guanosine_pentaphosphatase, encoded by cce_0600.
- Guanosine 3 5 bisdiphosphate + H2O → GDP + Diphosphate in the cytosol. guanosine 3 5 bisdiphosphate 3 diphosphatase (EC 3.1.7.2), encoded by cce_4391.
- H2O + IMP + NAD+ → H+ + Nicotinamide adenine dinucleotide reduced + Xanthosine 5 phosphate in the cytosol. IMP_dehydrogenase (EC 1.1.1.205), encoded by cce_3209.
- ATP + Ammonium + Xanthosine 5 phosphate → AMP + GMP + 2 H+ + Diphosphate in the cytosol. GMP synthase nh4 (EC 6.3.5.2), encoded by cce_3266.
- ATP + GMP ⇌ ADP + GDP in the cytosol. guanylate kinase GMP ATP (EC 2.7.4.8), encoded by cce_4591.
- dATP + GMP ⇌ dADP + GDP in the cytosol. guanylate kinase GMP dATP (EC 2.7.4.8), encoded by cce_4591.
- ATP + dAMP ⇌ ADP + dADP in the cytosol. deoxyadenylate_kinase (EC 2.7.4.11), encoded by cce_4034.
- ATP + dADP ⇌ ADP + dATP in the cytosol. nucleoside diphosphate kinase ATP dADP (EC 2.7.4.6), encoded by cce_0688.
- dATP + H2O → dAMP + H+ + Diphosphate in the cytosol. Nucleoside triphosphate pyrophosphorylase datp, encoded by cce_3883.
- dAMP + H2O → Deoxyadenosine + Phosphate in the cytosol. 5 nucleotidase dAMP (EC 3.1.3.5), encoded by cce_4621.
- Deoxyadenosine + H2O + H+ → Deoxyinosine + Ammonium in the cytosol. Deoxyadenosine_deaminase, encoded by (cce_4185) or (cce_0747).
- GMP + H2O → Guanosine + Phosphate in the cytosol. 5 nucleotidase GMP (EC 3.1.3.5), encoded by cce_4621.
- Guanosine + H2O → Guanine + D Ribose in the cytosol. purine nucleosidase guanosine (EC 3.2.2.1), encoded by cce_3186.
- ATP + L Glutamine + H2O + Xanthosine 5 phosphate → AMP + L Glutamate + GMP + 2 H+ + Diphosphate in the cytosol. GMP synthase glutamine hydrolysing (EC 6.3.5.2), encoded by cce_3266.
- H2O + Xanthosine 5 phosphate → Phosphate + Xanthosine in the cytosol. 5 nucleotidase XMP (EC 3.1.3.5), encoded by cce_4621.
- H2O + Xanthosine → D Ribose + Xanthine in the cytosol. purine nucleosidase xanthosine (EC 3.2.2.1), encoded by cce_3186.
- H2O + NAD+ + Xanthine → H+ + Nicotinamide adenine dinucleotide reduced + Urate in the cytosol. xanthine_dehydrogenase (EC 1.1.1.204), encoded by cce_3510 and cce_3509 and cce_3508.
- 5 Methylcytosine + H2O + H+ ⇌ Ammonium + Thymine in the cytosol. 5 Methylcytosine aminohydrolase (EC 3.5.4.1), encoded by (cce_3952) or (cce_3593).
- ATP + GDP ⇌ ADP + GTP in the cytosol. nucleoside diphosphate kinase ATP GDP (EC 2.7.4.6), encoded by cce_0688.
- ATP + UDP ⇌ ADP + UTP in the cytosol. nucleoside diphosphate kinase ATP UDP (EC 2.7.4.6), encoded by cce_0688.
- ATP + Ammonium + UTP → ADP + CTP + 2 H+ + Phosphate in the cytosol. CTP synthase NH3 (EC 6.3.4.2), encoded by cce_2923.
- ATP + CDP ⇌ ADP + CTP in the cytosol. nucleoside diphosphate kinase ATP CDP (EC 2.7.4.6), encoded by cce_0688.
- CTP + H2O → CMP + H+ + Diphosphate in the cytosol. Nucleoside triphosphate pyrophosphorylase ctp, encoded by cce_3883.
- ATP + L Glutamine + H2O + UTP → ADP + CTP + L Glutamate + 2 H+ + Phosphate in the cytosol. CTP synthase glutamine (EC 6.3.4.2), encoded by cce_2923.
- H2O + UTP → H+ + Diphosphate + UMP in the cytosol. Nucleoside triphosphate pyrophosphorylase utp, encoded by cce_3883.
- H2O + IMP → Inosine + Phosphate in the cytosol. 5 nucleotidase IMP (EC 3.1.3.5), encoded by cce_4621.
- H2O + Inosine → Hypoxanthine + D Ribose in the cytosol. purine nucleosidase inosine (EC 3.2.2.1), encoded by cce_3186.
- H2O + Hypoxanthine + NAD+ → H+ + Nicotinamide adenine dinucleotide reduced + Xanthine in the cytosol. xanthine_dehydrogenase (EC 1.1.1.204), encoded by cce_3510 and cce_3509 and cce_3508.
- CMP + H2O → Cytidine + Phosphate in the cytosol. 5 nucleotidase CMP (EC 3.1.3.5), encoded by cce_4621.
- AMP + H2O → Adenosine + Phosphate in the cytosol. 5 nucleotidase AMP (EC 3.1.3.5), encoded by cce_4621.
- Adenosine + H2O + H+ → Inosine + Ammonium in the cytosol. Adenosine_deaminase (EC 3.5.4.4), encoded by (cce_0747) or (cce_4185).
- Adenosine + H2O → Adenine + D Ribose in the cytosol. purine nucleosidase adenosine (EC 3.2.2.1), encoded by cce_3186.
- Adenine + 5 Phospho alpha D ribose 1 diphosphate → AMP + Diphosphate in the cytosol. adenine_phosphoribosyltransferase (EC 2.4.2.7), encoded by cce_2298.
- GTP + H2O → GMP + H+ + Diphosphate in the cytosol. Nucleoside triphosphate pyrophosphorylase gtp, encoded by cce_3883.
- ATP + H2O → AMP + H+ + Diphosphate in the cytosol. Nucleoside triphosphate pyrophosphorylase atp, encoded by cce_3883.
- H+ + Orotidine 5 phosphate → CO2 + UMP in the cytosol. orotidine 5 phosphate decarboxylase (EC 4.1.1.23), encoded by (cce_1527) or (cce_0502).
- Orotidine 5 phosphate + Diphosphate ⇌ Orotate + 5 Phospho alpha D ribose 1 diphosphate in the cytosol. orotate_phosphoribosyltransferase (EC 2.4.2.10), encoded by (cce_0502) or (cce_1514).
- L Glutamine + H2O + 5 Phospho alpha D ribose 1 diphosphate → L Glutamate + Diphosphate + 5 Phospho beta D ribosylamine in the cytosol. glutamine phosphoribosyldiphosphate amidotransferase (EC 2.4.2.14), encoded by cce_1211.
- ATP + Glycine + 5 Phospho beta D ribosylamine → ADP + N1 5 Phospho D ribosylglycinamide + H+ + Phosphate in the cytosol. phosphoribosylglycinamide_synthetase (EC 6.3.4.13), encoded by cce_1084.
- ADP + Reduced thioredoxin → dADP + H2O + Oxidized thioredoxin in the cytosol. ribonucleoside diphosphate reductase ADP (EC 1.17.4.1), encoded by (cce_1354 and cce_4877) or (cce_1354 and cce_1640).
- GDP + Reduced thioredoxin → dGDP + H2O + Oxidized thioredoxin in the cytosol. ribonucleoside diphosphate reductase GDP (EC 1.17.4.1), encoded by (cce_1354 and cce_4877) or (cce_1354 and cce_1640).
- ATP + dGMP ⇌ ADP + dGDP in the cytosol. deoxyguanylate kinase dGMP ATP, encoded by cce_4591.
- ATP + dGDP ⇌ ADP + dGTP in the cytosol. nucleoside diphosphate kinase ATP dGDP (EC 2.7.4.6), encoded by cce_0688.
- dGTP + H2O → dGMP + H+ + Diphosphate in the cytosol. Nucleoside triphosphate pyrophosphorylase dgtp, encoded by cce_3883.
- dGMP + H2O → Deoxyguanosine + Phosphate in the cytosol. 5 nucleotidase dGMP (EC 3.1.3.5), encoded by cce_4621.
- CDP + Reduced thioredoxin → dCDP + H2O + Oxidized thioredoxin in the cytosol. ribonucleoside diphosphate reductase CDP (EC 1.17.4.1), encoded by (cce_1354 and cce_4877) or (cce_1354 and cce_1640).
- ATP + dCDP ⇌ ADP + dCTP in the cytosol. nucleoside diphosphate kinase ATP dCDP (EC 2.7.4.6), encoded by cce_0688.
- dCTP + H2O → dCMP + H+ + Diphosphate in the cytosol. dCTP_diphosphatase (EC 3.6.1.12), encoded by cce_3883.
- dCMP + H2O + H+ → dUMP + Ammonium in the cytosol. dCMP_deaminase (EC 3.5.4.12), encoded by cce_0387.
- dUMP + H2O → Deoxyuridine + Phosphate in the cytosol. 5 nucleotidase dUMP (EC 3.1.3.5), encoded by cce_4621.
- dUMP + 5 10 Methylenetetrahydrofolate → 7 8 Dihydrofolate + dTMP in the cytosol. thymidylate_synthase (EC 2.1.1.45), encoded by cce_0382.
- ATP + dTMP ⇌ ADP + dTDP in the cytosol. dTMP_kinase (EC 2.7.4.9), encoded by cce_1174.
- ATP + dTDP ⇌ ADP + dTTP in the cytosol. nucleoside diphosphate kinase ATP dTDP (EC 2.7.4.6), encoded by cce_0688.
- dTTP + H2O → dTMP + H+ + Diphosphate in the cytosol. Nucleoside triphosphate pyrophosphorylase dttp, encoded by cce_3883.
- dTMP + H2O → Phosphate + Thymidine in the cytosol. 5 nucleotidase dTMP (EC 3.1.3.5), encoded by cce_4621.
- ATP + dUMP ⇌ ADP + dUDP in the cytosol. uridylate kinase dUMP (EC 2.7.4.4), encoded by cce_1174.
- ATP + dUDP ⇌ ADP + dUTP in the cytosol. nucleoside diphosphate kinase ATP dUDP (EC 2.7.4.6), encoded by cce_0688.
- dUTP + H2O → dUMP + H+ + Diphosphate in the cytosol. dUTP_diphosphatase (EC 3.6.1.23), encoded by (cce_0384) or (cce_3883).
- dCMP + H2O → Deoxycytidine + Phosphate in the cytosol. 5 nucleotidase dCMP (EC 3.1.3.5), encoded by cce_4621.
- Reduced thioredoxin + UDP → dUDP + H2O + Oxidized thioredoxin in the cytosol. ribonucleoside diphosphate reductase UDP (EC 1.17.4.1), encoded by (cce_1354 and cce_4877) or (cce_1354 and cce_1640).

Genes: cce_0747, cce_4185, cce_4034, cce_2592, cce_2066, cce_2298, cce_3816, cce_4221, cce_4354, cce_4638, cce_1273, cce_4693, cce_0902, cce_2038, cce_3593, cce_3952, cce_2923, cce_0387, cce_4591, cce_2627, cce_3620, cce_1174, cce_0384, cce_3883, cce_0600, cce_4391, cce_0426, cce_1211, cce_3266, cce_3209, cce_0688, cce_4621, cce_1527, cce_0502, cce_1514, cce_3186, cce_1084, cce_3957, cce_2380, cce_1210, cce_2883, cce_2882, cce_1905, cce_3324, cce_1354, cce_4877, cce_1640, cce_0382, cce_2630, cce_4253, cce_3510, cce_3509, cce_3508